MNXR110420: R06650

Reaction: tetrangulol (MNXM5307) + H2O (WATER) = Tetrangomycin (MNXM726659)
Mass and charge balanced.
Compounds:
- tetrangulol (MNXM5307; chebi:32212), C19H12O4, charge 0, SMILES CC1=CC2=CC=C3C(=O)C4=C(O)C=CC=C4C(=O)C3=C2C(O)=C1
- H2O (WATER; mnx:WATER), H2O, charge 0, SMILES [H]O[H]
- Tetrangomycin (MNXM726659; keggC:C12396), C19H14O5, charge 0, SMILES CC1(O)CC(=O)C2=C(C=CC3=C2C(=O)C2=CC=CC(O)=C2C3=O)C1

The same reaction in each source database:
- KEGG R06650: Tetrangomycin <=> Tetrangulol + H2O
- ModelSEED rxn04485 (R06650): Tetrangomycin = H2O + Tetrangulol
- ModelSEED rxn07139: Tetrangomycin = H2O + Tetrangulol
